(S)-allantoin degradation in Ralstonia pickettii (strain 12J)

Class: Nitrogen metabolism

Sub-pathway: (S)-ureidoglycolate from allantoate (aminidohydrolase route)
Step 1 of 1: Probable allantoicase, gene alc (Rpic_3472), UniProt B2UG65, EC 3.5.3.4
  allantoate + H2O = (S)-ureidoglycolate + urea [RHEA:11016]
  Evidence for the pathway: by sequence model
